Organism: Burkholderia cenocepacia (strain HI2424)

Sub-pathway: L-serine from 3-phospho-D-glycerate
Step 2 of 3: Phosphoserine aminotransferase, gene serC (Bcen2424_1042), UniProt A0K5L8, EC 2.6.1.52
  O-phospho-L-serine + 2-oxoglutarate = 3-phosphooxypyruvate + L-glutamate [RHEA:14329]
  4-(phosphooxy)-L-threonine + 2-oxoglutarate = (R)-3-hydroxy-2-oxo-4-phosphooxybutanoate + L-glutamate [RHEA:16573]
  Cofactors: pyridoxal 5'-phosphate
  Location: Cytoplasm
  Evidence for the pathway: by sequence model

Pathway: L-serine biosynthesis (amino-acid biosynthesis) in Burkholderia cenocepacia (strain HI2424).
